Peptidoglycan recycling in Trichormus variabilis (strain ATCC 29413 / PCC 7937) (Anabaena variabilis)

Class: Cell wall biogenesis

Member: Anhydro-N-acetylmuramic acid kinase, gene anmK (Ava_3386), UniProt Q3M7P3, EC 2.7.1.170
  1,6-anhydro-N-acetyl-beta-muramate + ATP + H2O = N-acetyl-D-muramate 6-phosphate + ADP + H(+) [RHEA:24952]
  Function: Catalyzes the specific phosphorylation of 1,6-anhydro-N-acetylmuramic acid (anhMurNAc) with the simultaneous cleavage of the 1,6-anhydro ring, generating MurNAc-6-P. Is required for the utilization of anhMurNAc either imported from the medium or derived from its own cell wall murein, and thus plays a role in cell wall recycling.
  Evidence for the pathway: by sequence model
